LPS lipid A biosynthesis in Synechococcus sp. (strain WH7803)

Class: Bacterial outer membrane biogenesis

Member: UDP-3-O-acylglucosamine N-acyltransferase, gene lpxD (SynWH7803_1153), UniProt A5GKW4, EC 2.3.1.191
  a UDP-3-O-[(3R)-3-hydroxyacyl]-alpha-D-glucosamine + a (3R)-hydroxyacyl-[ACP] = a UDP-2-N,3-O-bis[(3R)-3-hydroxyacyl]-alpha-D-glucosamine + holo-[ACP] + H(+) [RHEA:53836]
  Function: Catalyzes the N-acylation of UDP-3-O-acylglucosamine using 3-hydroxyacyl-ACP as the acyl donor. Is involved in the biosynthesis of lipid A, a phosphorylated glycolipid that anchors the lipopolysaccharide to the outer membrane of the cell.
  Evidence for the pathway: by sequence model
